Threonine and Lysine Metabolism in Escherichia coli UTI89
Subsystem of iUTI89_1310, a genome-scale metabolic model of Escherichia coli UTI89. It holds 19 reactions and 19 genes.

1. Aspartate kinase (ASPK), EC 2.7.2.4
   L-Aspartate + ATP <-> 4-Phospho-L-aspartate + ADP  (cytosol)
   Genes: thrA [UTI89_C0002] or metL [UTI89_C4525] or lysC [UTI89_C4592]

2. Aspartate-semialdehyde dehydrogenase (ASAD), EC 1.2.1.11
   L-Aspartate 4-semialdehyde + NADP+ + Phosphate <-> 4-Phospho-L-aspartate + H+ + NADPH  (cytosol)
   Genes: asd [UTI89_C3942]

3. L-allo-threonine dehydrogenase (ATHRDHr), EC 1.1.1.381
   L-Allo-threonine + NADP+ <-> L-2-Amino-3-oxobutanoate + H+ + NADPH  (cytosol)
   Genes: ydfG [UTI89_C1762]

4. L-2-amino-3-oxobutanoate decarboxylation (spontaneous) (AOBUTDs), EC 1.1.1.381
   L-2-Amino-3-oxobutanoate + H+ -> Aminoacetone + CO2  (cytosol)
   Genes: none (spontaneous)

5. Aminopropanol dehydrogenase reversible (APPLDHr), EC 2.3.1.37, 1.1.1.75
   Aminoacetone + H+ + NADH <-> 1-Aminopropan-2-ol + NAD+  (cytosol)
   Genes: gldA [UTI89_C4536]

6. Homoserine dehydrogenase (NADPH) (HSDy), EC 1.1.1.3
   L-Homoserine + NADP+ <-> L-Aspartate 4-semialdehyde + H+ + NADPH  (cytosol)
   Genes: metL [UTI89_C4525] or thrA [UTI89_C0002]

7. Dihydrodipicolinate synthase (DHDPS)
   L-Aspartate 4-semialdehyde + Pyruvate -> 2,3-Dihydrodipicolinate + 2 H2O + H+  (cytosol)
   Genes: dapA [UTI89_C2805]

8. Dihydrodipicolinate reductase (NADPH) (DHDPRy), EC 1.3.1.26
   2,3-Dihydrodipicolinate + H+ + NADPH -> NADP+ + 2,3,4,5-Tetrahydrodipicolinate  (cytosol)
   Genes: dapB [UTI89_C0034]

9. Tetrahydrodipicolinate succinylase (THDPS), EC 2.3.1.117
   H2O + Succinyl-CoA + 2,3,4,5-Tetrahydrodipicolinate -> CoA + N-Succinyl-2-L-amino-6-oxoheptanedioate  (cytosol)
   Genes: dapD [UTI89_C0180]

10. Succinyldiaminopimelate transaminase (SDPTA), EC 2.6.1.17
   2-Oxoglutarate + N-Succinyl-LL-2,6-diaminoheptanedioate <-> L-Glutamate + N-Succinyl-2-L-amino-6-oxoheptanedioate  (cytosol)
   Genes: argD [UTI89_C3862]

11. Homoserine kinase (HSK), EC 2.7.1.39
   ATP + L-Homoserine -> ADP + H+ + O-Phospho-L-homoserine  (cytosol)
   Genes: thrB [UTI89_C0003]

12. Threonine synthase (THRS), EC 4.2.3.1
   H2O + O-Phospho-L-homoserine -> Phosphate + L-Threonine  (cytosol)
   Genes: thrC [UTI89_C0004]

13. Threonine aldolase (THRA), EC 4.1.2.5, 4.1.2.48
   L-Threonine -> Acetaldehyde + Glycine  (cytosol)
   Genes: glyA [UTI89_C2870] or ybjU [UTI89_C0873]

14. Phospho-L-threonine phosphatase (periplasmic) (PTHRpp), EC 3.1.3
   H2O + L-Threonine O-3-phosphate -> Phosphate + L-Threonine  (periplasm)
   Genes: aphA [UTI89_C4641]

15. L-allo-Threonine Aldolase (THRA2)
   L-Allo-threonine -> Acetaldehyde + Glycine  (cytosol)
   Genes: glyA [UTI89_C2870] or ybjU [UTI89_C0873]

16. Succinyl-diaminopimelate desuccinylase (SDPDS), EC 3.5.1.18
   H2O + N-Succinyl-LL-2,6-diaminoheptanedioate -> LL-2,6-Diaminoheptanedioate + Succinate  (cytosol)
   Genes: dapE [UTI89_C2798]

17. Diaminopimelate epimerase (DAPE), EC 5.1.1.7
   LL-2,6-Diaminoheptanedioate <-> Meso-2,6-Diaminoheptanedioate  (cytosol)
   Genes: dapF [UTI89_C4372]

18. Diaminopimelate decarboxylase (DAPDC), EC 4.1.1.20
   Meso-2,6-Diaminoheptanedioate + H+ -> CO2 + L-Lysine  (cytosol)
   Genes: lysA [UTI89_C3242]

19. Lysine decarboxylase (LYSDC), EC 4.1.1.18
   H+ + L-Lysine -> 1,5-Diaminopentane + CO2  (cytosol)
   Genes: ldcC [UTI89_C0201]